Reaction catalysed:
- Preferential cleavage of peptides with a proline residue at the P2 position

Swiss-Prot proteins (2 in 1 organisms):
- Zingiber officinale (Ginger) (Amomum zingiber): P82473, P82474

This is EC 3.4.22.67, zingipain.
Other names: ginger protease; GP-I; GP-II; zingibain
Class: Hydrolases (EC 3.-.-.-) > Acting on peptide bonds (peptidases) (EC 3.4.-.-) > Cysteine endopeptidases (EC 3.4.22.-)
Comments:
- Found in ginger (Zingiber officinale) rhizome and is a member of the papain family.
- The enzyme is inhibited by some divalent metal ions, such as Hg(2+), Cu(2+), Cd(2+) and Zn(2+).
- Belongs to peptidase family C1.
